Pathway figure: Homologous recombination is a complex pathway involving multiple meta-stable reversible intermediates
Paper: Moving forward one step back at a time: reversibility during homologous recombination. Aurèle Piazza, et al. Curr Genet. ;65(6):1333-1340. PMC7027933, F1

Caption: Homologous recombination is a complex pathway involving multiple meta-stable reversible intermediates. Resection can be reverted by fill-in by Polα-dependent DNA synthesis (), the NPF can be disassembled by the action of helicases and ubiquitin ligases (), and D-loops can be disrupted (see text). Second end capture can be accomplished by two different mechanisms, annealing of two single-strand DNAs or invasion of duplex DNA of the second end (past the resection junction) by the extended first end (not shown)
